Regulon: USA300HOU_0272 regulon
Species: Staphylococcus aureus subsp. aureus USA300_TCH1516
Database: Abasy Atlas

Targets (4):
- lrgB (USA300HOU_0274), antiholin-like protein LrgB
- lrgA (USA300HOU_0273), murein hydrolase regulator LrgA
- Sauraur_010100012414, murein hydrolase regulator LrgA
- Sauraur_010100012419, murein hydrolase regulator LrgB
